MNXR197987: S-adenosyl-L-methionine:precorrin-1 C-methyltransferase

Reaction: S-adenosyl-L-homocysteine + precorrin-2 = S-adenosyl-L-methionine + precorrin-1
Mass and charge balanced.
Compounds:
- S-adenosyl-L-homocysteine (MNXM1102167; chebi:57856), C14H20N6O5S, charge 0, SMILES NC1=NC=NC2=C1N=CN2[C@@H]1O[C@H](CSCC[C@H]([NH3+])C(=O)[O-])[C@@H](O)[C@H]1O
- precorrin-2 (MNXM1372006; chebi:58827), C42H41N4O16, charge -7, SMILES C[C@@]1(CC(=O)[O-])/C2=C/C3=C(CC(=O)[O-])C(CCC(=O)[O-])=C(CC4=C(CCC(=O)[O-])C(CC(=O)[O-])=C(/C=C5\[NH2+]/C(=C\C(=N2)[C@H]1CCC(=O)[O-])[C@@](C)(CC(=O)[O-])[C@@H]5CCC(=O)[O-])N4)N3
- S-adenosyl-L-methionine (MNXM1363767; chebi:59789), C15H23N6O5S, charge 1, SMILES C[S+](CC[C@H]([NH3+])C(=O)[O-])C[C@H]1O[C@@H](N2C=NC3=C2N=CN=C3N)[C@H](O)[C@@H]1O
- precorrin-1 (MNXM2152; chebi:58893), C41H38N4O16, charge -8, SMILES C[C@@]1(CC(=O)[O-])/C2=C/C3=C(CC(=O)[O-])C(CCC(=O)[O-])=C(CC4=C(CCC(=O)[O-])C(CC(=O)[O-])=C(CC5=C(CCC(=O)[O-])C(CC(=O)[O-])=C(CC(=N2)[C@H]1CCC(=O)[O-])N5)N4)N3
EC numbers: 2.1.1.107 (uroporphyrinogen-III C-methyltransferase)

The same reaction in each source database:
- KEGG R07238 (S-adenosyl-L-methionine:precorrin-1 C-methyltransferase): S-Adenosyl-L-methionine + Precorrin 1 <=> S-Adenosyl-L-homocysteine + Precorrin 2
- MetaCyc RXN-8675 (CobA  SUMT; CysG; S-adenosyl-L-methionine-dependent uroporphyrinogen III methylase; S-adenosyl-L-methionine:uroporphyrin-III C-methyltransferase (incorrect); S-adenosyl-L-methionine:uroporphyrinogen-III C-methyltransferase; SirA; adenosylmethionine-uroporphyrinogen III methyltransferase; uroporphyrin-III C-methyltransferase (incorrect); uroporphyrinogen methyltransferase; uroporphyrinogen-III methyltransferase): S-adenosyl-L-methionine + precorrin-1 => S-adenosyl-L-homocysteine + precorrin-2
- Rhea 21972: precorrin-1 + S-adenosyl-L-methionine = precorrin-2 + S-adenosyl-L-homocysteine
